# 2-Pyranone

SwissLipids class SLM:000782249.
Parent class: delta-lactone
ChEBI: CHEBI:75885
Lipid structures in the class: 29